BUB2 (SGD:S000004659)
GO-CAM causal activity model. Organism: Saccharomyces cerevisiae S288C.

Annotated activities:
- BUB2 acts in negative regulation of protein localization to mitotic spindle pole body (input CDC15) [mutant phenotype: PMID 25658911]
- BUB2 acts in mitotic spindle orientation checkpoint signaling [mutant phenotype: PMID 16039591]
Other statements:
- BUB2 (contributes to GTPase activator activity (input TEM1)) [direct assay: PMID 18667533]
- BUB2 (located in spindle pole body) [direct assay: PMID 10352016]
- BUB2 (part of SIN/MEN two-component GAP complex) [physical interaction: PMID 11493673]